Cpn1 (MGI:MGI:2135874)
GO-CAM causal activity model. Organism: Mus musculus.

Annotated activities:
- Cpn1 has carboxypeptidase activity [PMID 10878383]